decominol
Homo sapiens, Comparative Toxicogenomics Database, MeSH C042438

Decominol results in decreased activity of protein:
- KCNH2 (PMID 28551711)
